raptor (ZFIN:ZDB-GENE-070810-4)
GO-CAM causal activity model. Organism: Danio rerio.

Annotated activities:
- ZDB-GENE-070810-4 acts causally upstream of or within digestive tract development [PMID 17222402]